AMP biosynthesis via salvage pathway in Escherichia coli O45:K1 (strain S88 / ExPEC)

Class: Purine metabolism

Sub-pathway: AMP from ADP
Step 1 of 1: Adenylate kinase, gene adk (ECS88_0471), UniProt B7MDZ6, EC 2.7.4.3
  AMP + ATP = 2 ADP [RHEA:12973]
  Location: Cytoplasm
  Evidence for the pathway: by sequence model

Sub-pathway: AMP from adenine
Step 1 of 1: Adenine phosphoribosyltransferase, gene apt (ECS88_0466), UniProt B7MDZ1, EC 2.4.2.7
  AMP + diphosphate = 5-phospho-alpha-D-ribose 1-diphosphate + adenine [RHEA:16609]
  Location: Cytoplasm
  Evidence for the pathway: by sequence model
